# GTP-binding nuclear protein Ran with GTP (GTP-binding nuclear protein Ran, RAN, UniProt P62826)

Organism: Homo sapiens
Cofactors: Guanosine triphosphate

## Function
Enhances AR-mediated transactivation. Transactivation decreases as the poly-Gln length within AR increases